A drug

Properties
- Formula: C8H11NO3. C5H7NO3
- Exact mass: 298.1165
- Mol weight: 298.29
- Component: 5-Oxoproline, Pyridoxine

Efficacy
- Hepatoprotectant

The drug described above: Metadoxine
KEGG drug D08186
Also called: Metadoxil (TN)

Classification
- Anatomical Therapeutic Chemical (ATC) classification > A ALIMENTARY TRACT AND METABOLISM > A05 BILE AND LIVER THERAPY > A05B LIVER THERAPY, LIPOTROPICS > A05BA Liver therapy > A05BA09 Metadoxine

Comment
- ATC code: A05BA09

Cross-references
- CAS: 74536-44-0
- PubChem: 96024876
- LigandBox: D08186
